# Isocitrate dehydrogenase

Organism: Homo sapiens
Cofactors: 4 Magnesium

## Subunits
Isocitrate dehydrogenase [NAD] subunit alpha, mitochondrial (IDH3A, UniProt P50213), 2 copies, EC 1.1.1.41
Isocitrate dehydrogenase [NAD] subunit beta, mitochondrial (IDH3B, UniProt O43837), EC 1.1.1.41
Isocitrate dehydrogenase [NAD] subunit gamma, mitochondrial (IDH3G, UniProt P51553), EC 1.1.1.41

## Reactions catalysed
Isocitric acid + NAD => Oxoglutaric acid + Carbon dioxide + NADH + Hydrogen Ion
Oxalosuccinic acid => Oxoglutaric acid + Carbon dioxide
Isocitric acid + NAD => Oxalosuccinic acid + Hydrogen Ion + NADH